An enzyme

[Reaction]
* acetyl-CoA + 5-hydroxypentanoate = acetate + 5-hydroxypentanoyl-CoA

[Reactions in KEGG]
* Acetyl-CoA + 5-Hydroxypentanoate <=> Acetate + 5-Hydroxypentanoyl-CoA (R04057)

[Substrates]
* acetyl-CoA; 5-hydroxypentanoate

[Products]
* acetate; 5-hydroxypentanoyl-CoA

This enzyme is 5-hydroxypentanoate CoA-transferase.
EC 2.8.3.14
Class: Transferases > Transferring sulfur-containing groups > CoA-transferases
Systematic name: acetyl-CoA:5-hydroxypentanoate CoA-transferase
Also called: 5-hydroxyvalerate CoA-transferase; 5-hydroxyvalerate coenzyme A transferase

[Comment]
* Propanoyl-CoA, acetyl-CoA, butanoyl-CoA and some other acyl-CoAs can act as substrates, but more slowly than 5-hydroxypentanoyl-CoA.

[History]
* EC 2.8.3.14 created 1992

[References]
* Eikmanns U and Buckel W. Properties of 5-hydroxyvalerate CoA-transferase from Clostridium aminovalericum. Biol Chem Hoppe Seyler 371:1077-82 (1990) PMID:2085413
